Regulatory mechanisms and inhibitors of isocitrate dehydrogenase 1 in cancer
The regulatory mechanisms and inhibitors of isocitrate dehydrogenase 1 in cancer. Yang Liu, et al. Acta Pharm Sin B. 2023 Apr;13(4):1438-1466. PMC10149907, F5

IDH1-mediated metabolic reprogramming. In general, IDH1 mutation increases the level of D-2HG and the expression of cancer-promoting proteins through the HIF-1α signal pathway. In addition, IDH1 mutation also inhibits the synthesis of ATP, results in a decline in antioxidant capacity, and causes erythroid cell maturation disorder via the inhibition of α-KG dehydrogenase. In the low-nutritional stated PDAC cells, the levels of IDH1 and NADPH increased, enhancing the mitochondrial function to maintain the growth of cancer cells. The black arrow means the promotion effects. The black T-shaped arrow means inhibition effects. The red arrow means the final effect caused by IDH1 mutations. The blue arrow means the change of IDH1 level in the low-nutritional stated PDAC cells and the resulting final effect. Vascular endothelial growth factor (VEGF), hexokinase (HK), glucose transporter-1 (GLUT1), phosphofructokinase (PFK), phosphoglycerate kinase 1 (PGK1), prolyl-hydroxylase (PHD), hypoxia inducible factors-1α (HIF-1α), hypoxia-responsive elements (HERs), heme oxygenase-1 (HO-1), reactive oxygen species (ROS), glutathione (GSH).

Candidate Homo sapiens genes, from OCR of the figure and alias matching: IDH1, PGK1, OGDH
